MNXR158920: Hydrolysis of Heptadecenoyl Coa

Reaction: (2E)-pentadecenoyl-CoA (MNXM1103993) + H2O (WATER) = CoA (MNXM727276) + trans-2-pentadecenoic acid (MNXM733008)
Mass and charge balanced.
Compounds:
- (2E)-pentadecenoyl-CoA (MNXM1103993; chebi:77545), C36H58N7O17P3S, charge -4, SMILES CCCCCCCCCCCC/C=C/C(=O)SCCNC(=O)CCNC(=O)[C@H](O)C(C)(C)COP(=O)([O-])OP(=O)([O-])OC[C@H]1O[C@@H](N2C=NC3=C2N=CN=C3N)[C@H](O)[C@@H]1OP(=O)([O-])[O-]
- H2O (WATER; mnx:WATER), H2O, charge 0, SMILES [H]O[H]
- CoA (MNXM727276; chebi:57287), C21H32N7O16P3S, charge -4, SMILES CC(C)(COP(=O)([O-])OP(=O)([O-])OC[C@H]1O[C@@H](N2C=NC3=C2N=CN=C3N)[C@H](O)[C@@H]1OP(=O)([O-])[O-])[C@@H](O)C(=O)NCCC(=O)NCCS
- trans-2-pentadecenoic acid (MNXM733008; chebi:78992), C15H28O2, charge 0, SMILES CCCCCCCCCCCC/C=C/C(=O)O

The same reaction in each source database:
- BiGG HPDECEm (Hydrolysis of Heptadecenoyl Coa): Coenzyme A + H+ + Trans-Delta-2-Heptadecanoic Acid = H2O H2O + Trans-Delta-2-Heptadecanoyl Coenzyme A
